Category: Butyrophylin;Other
Organism: Homo sapiens
Source: Almen2009, classes

Members (11):
BTN1A1, BTN2A1, BTN2A2, BTN2A3P, BTN3A1, BTN3A2, BTN3A3, BTNL2, BTNL3, BTNL8, ERMAP